Possible Homo sapiens genes, matched automatically to the figure's text: ACE2, ACE, AR

Caption: Ang II stimulates various signaling pathways including reactive oxygen species (ROS) that culminates in the activation of intracellular kinases (MAPK). Attenuation of Ang II signaling within the kidney occurs through amino and carboxy terminal metabolism to Ang III and Ang-(1-7) by aminopeptidase A (APN) and ACE2, respectively. Formation of Ang-(1-7) will stimulate the generation of nitric oxide (NO) and cGMP that may antagonize the actions of Ang II, as well as complex superoxide (O2−) to form peroxynitrite (ONOO−). In addition, Ang-(1-7) may activate intracellular phosphatases (PTP) to attenuate the Ang II-induced phosphorylation of kinases. ACE may abrogate Ang-(1-7) signaling by enzymatic conversion to Ang-(1-5) which likely does not interact with the AT7/Mas receptor. Although not depicted, generation of Ang III from Ang II may contribute to increased formation of NO by stimulation of the AT2 receptor pathway. Additional abbreviations: calcium (Ca++); diacylglycerol (DAG); phosphoinositol 3 kinase (PI3 kinase); protein kinase C (PKC); endothelial NO synthase (eNOS); soluble guanylate cyclase (sGC). Adapted from Chappell ().
Paper: The Non-Classical Renin-Angiotensin System and Renal Function. Mark C. Chappell. Compr Physiol. ;2(4):2733-2752. PMC4186703, F9
Pathway figure: Non-Classical Renin-Angiotensin System and Renal Function
